One subsystem of iEK1008, a genome-scale metabolic model of Mycobacterium tuberculosis H37Rv: 107 reactions and 102 genes.

1. 4 amino 5 hydroxymethyl 2 methylpyrimidine synthetase
   5-amino-1-(5-phospho-D-ribosyl)imidazole + 2 H+ -> 4-Amino-5-hydroxymethyl-2-methylpyrimidine + Glycolaldehyde + Phosphate  (cytosol)
   Genes: thiC

2. Hydroxymethylpyrimidine kinase (ATP), EC 2.7.1.49
   4-Amino-5-hydroxymethyl-2-methylpyrimidine + ATP -> 4-Amino-2-methyl-5-phosphomethylpyrimidine + ADP + H+  (cytosol)
   Genes: thiD

3. Hydroxymethylpyrimidine kinase (CTP)
   4-Amino-5-hydroxymethyl-2-methylpyrimidine + CTP -> 4-Amino-2-methyl-5-phosphomethylpyrimidine + CDP + H+  (cytosol)
   Genes: thiD

4. Hydroxymethylpyrimidine kinase (UTP)
   4-Amino-5-hydroxymethyl-2-methylpyrimidine + UTP -> 4-Amino-2-methyl-5-phosphomethylpyrimidine + H+ + UDP  (cytosol)
   Genes: thiD

5. Hydroxymethylpyrimidine kinase (GTP)
   4-Amino-5-hydroxymethyl-2-methylpyrimidine + GTP -> 4-Amino-2-methyl-5-phosphomethylpyrimidine + GDP + H+  (cytosol)
   Genes: thiD

6. Precorrin-6A reductase, EC 1.3.1.54
   Cobalt-precorrin 6 + H+ + NADPH -> Cobalt-dihydro-precorrin 6 + NADP+  (cytosol)
   Genes: cobK

7. 3,4-Dihydroxy-2-butanone-4-phosphate synthase, EC 4.1.99.12
   D-Ribulose 5-phosphate -> 3,4-dihydroxy-2-butanone 4-phosphate + Formate + H+  (cytosol)
   Genes: ribA1

8. Cobinamide adenyltransferase, EC 2.5.1.17
   ATP + Cobinamide + H+ <-> Adenosyl cobinamide + Inorganic triphosphate  (cytosol)
   Genes: cobO

9. Adenosyl cobinamide kinase, EC 2.7.1.156
   Adenosyl cobinamide + ATP -> Adenosyl cobinamide phosphate + ADP + H+  (cytosol)
   Genes: cobU

10. Adenosyl cobinamide phosphate guanyltransferase, EC 2.7.7.62
   Adenosyl cobinamide phosphate + GTP + H+ -> Adenosine-GDP-cobinamide + Diphosphate  (cytosol)
   Genes: cobU

11. Adenosylcobalamin 5'-phosphate synthase, EC 2.7.8.26
   Adenosine-GDP-cobinamide + N1-(alpha-D-ribosyl)-5,6-dimethylbenzimidazole -> Adenosylcobalamin + GMP + H+  (cytosol)
   Genes: cobS

12. Cob(I)alamin adenosyltransferase, EC 2.5.1.17
   ATP + Cob(I)alamin + H+ <-> Adenosylcobalamin + Inorganic triphosphate  (cytosol)

13. MNXR63860
   GMP + H+ + Molybdopterin + NAD+ -> H2O + Molybdopterin guanine dinucleotide + NADH  (cytosol)
   Genes: mobA

14. 1-hydroxy-2-methyl-2-(E)-butenyl 4-diphosphate reductase (dmpp), EC 1.17.1.2
   1-hydroxy-2-methyl-2-(E)-butenyl 4-diphosphate + H+ + NADH -> Dimethylallyl diphosphate + H2O + NAD+  (cytosol)
   Genes: lytB2

15. Dimethylallyltranstransferase, EC 2.5.1.1
   Dimethylallyl diphosphate + Isopentenyl diphosphate -> Geranyl diphosphate + Diphosphate  (cytosol)
   Genes: idsA1 or idsB or idsA2

16. Aminomethyltransferase, EC 2.1.2.10
   5-Formyltetrahydrofolate + H+ <-> H2O + 5,10-Methenyltetrahydrofolate  (cytosol)
   Genes: gcvT

17. 5 formethyltetrahydrofolate cyclo ligase, EC 6.3.3.2
   5-Formyltetrahydrofolate + ATP -> ADP + 5,10-Methenyltetrahydrofolate + Phosphate  (cytosol)
   Genes: Rv0992c

18. GTP cyclohydrolase II (25drapp), EC 3.5.4.25
   GTP + 3 H2O -> 2,5-Diamino-6-(ribosylamino)-4-(3H)-pyrimidinone 5'-phosphate + Formate + 2 H+ + Diphosphate  (cytosol)
   Genes: ribA2 or ribA1

19. NAD transhydrogenase, EC 1.6.1.3, 1.6.1.2, 1.6.1.1
   NAD+ + NADPH -> NADH + NADP+  (cytosol)
   Genes: sthA or (pntAa and pntAb and pntB)

20. Nitrate reductase (Ubiquinol-8)
   2 H+ [cytosol] + Nitrate [cytosol] + Ubiquinol-8 [cytosol] -> H2O [cytosol] + 2 H+ [extracellular space] + Nitrite [cytosol] + Ubiquinone-8 [cytosol]
   Genes: (narG and narH and narI and narJ) or narX

21. Nitrite reductase (NADH)
   4 H+ + 3 NADH + Nitrite -> H2O + 3 NAD+ + Ammonium hydroxide  (cytosol)
   Genes: nirB and nirD

22. Pyridoxine oxidase, EC 1.1.3.12, 1.4.3.5
   O2 + Pyridoxine <-> Hydrogen peroxide + Pyridoxal  (cytosol)
   Genes: pdxH

23. Pyridoxal oxidase, EC 1.4.3.5
   2 H2O + Ammonium + 0.5 O2 + Pyridoxal <-> 2 Hydrogen peroxide + Pyridoxamine  (cytosol)
   Genes: pdxH

24. Pyrimidine phosphatase, EC 3.1.3.104, 3.1.3.-
   5-Amino-6-(5'-phosphoribitylamino)uracil + H2O -> 4-(1-D-Ribitylamino)-5-aminouracil + Phosphate  (cytosol)

25. DMHDRFS
   3-(4-Hydroxyphenyl)pyruvate + 4-(1-D-Ribitylamino)-5-aminouracil + 2 S-Adenosyl-L-methionine + H2O -> 2 5'-Deoxyadenosine + 7,8-didemethyl-8-hydroxy-5-deazariboflavin + 2 L-Methionine + Ammonium + Oxalate  (cytosol)
   Genes: fbiC

26. LPPG:Fo 2-phospho-L-lactate transferase, EC 2.7.8.28
   7,8-didemethyl-8-hydroxy-5-deazariboflavin + Lactyl-(2)-diphospho-(5')-guanosine -> Coenzyme ferredoxin 420-0 + GMP + H+  (cytosol)
   Genes: fbiA and fbiB

27. GF4GL 0, EC 6.3.2.31
   Coenzyme ferredoxin 420-0 + L-Glutamate + GTP -> Coenzyme ferredoxin 420-1 + GDP + H+ + Phosphate  (cytosol)
   Genes: fbiA

28. GF4GL 1, EC 6.3.2.34
   Coenzyme ferredoxin 420-1 + L-Glutamate + GTP -> Coenzyme ferredoxin 420-2 (oxidized) + GDP + H+ + Phosphate  (cytosol)
   Genes: fbiA and fbiB

29. PNCDC, EC 4.1.1.30
   H+ + N-Pantothenoylcysteine -> CO2 + Pantetheine  (cytosol)
   Genes: coaA

30. 4'-Phosphopantothenate:L-cysteine ligase, EC 6.3.2.5
   D-4'-Phosphopantothenate + ATP + L-Cysteine -> N-((R)-4-Phosphopantothenoyl)-L-cysteine + AMP + H+ + Diphosphate  (cytosol)
   Genes: dfp

31. Alpha-ribazole 5-phosphate phosphatase, EC 3.1.3.73
   N1-(5-Phospho-alpha-D-ribosyl)-5,6-dimethylbenzimidazole + H2O -> Phosphate + N1-(alpha-D-ribosyl)-5,6-dimethylbenzimidazole  (cytosol)
   Genes: Rv2228c or Rv3113

32. Superoxide dismutase, EC 1.15.1.1
   2 H+ + 2 Superoxide anion -> Hydrogen peroxide + O2  (cytosol)
   Genes: sodC or sodA

33. Undecaprenyl diphosphate synthase, EC 2.5.1.31
   Farnesyl diphosphate + 8 Isopentenyl diphosphate -> 8 Diphosphate + Undecaprenyl diphosphate  (cytosol)

34. Undecaprenyl-diphosphatase
   H2O + Undecaprenyl diphosphate -> H+ + Phosphate + Undecaprenyl phosphate  (cytosol)
   Genes: Rv2136c

35. Acidphosphatase, EC 3.1.3.2
   2 H2O + Thiamine diphosphate -> H+ + 2 Phosphate + Thiamin  (cytosol)
   Genes: Rv3113

36. Thiaminase, EC 3.5.99.2
   H2O + Thiamin -> 4-Amino-5-hydroxymethyl-2-methylpyrimidine + 4-Methyl-5-(2-hydroxyethyl)-thiazole + H+  (cytosol)

37. Hydroxyethylthiazole kinase, EC 2.7.1.50
   4-Methyl-5-(2-hydroxyethyl)-thiazole + ATP <-> 4-Methyl-5-(2-phosphoethyl)-thiazole + ADP + H+  (cytosol)

38. Uroporphyrinogen decarboxylase (uroporphyrinogen I), EC 4.1.1.37
   4 H+ + Uroporphyrinogen I -> 4 CO2 + Coproporphyrinogen I  (cytosol)
   Genes: hemE

39. Pyridoxal 5-phosphate synthase, EC 4.3.3.6
   Glyceraldehyde 3-phosphate + L-Glutamine + D-Ribulose 5-phosphate -> L-Glutamate + 3 H2O + H+ + Phosphate + Pyridoxal 5'-phosphate  (cytosol)
   Genes: snoP and snzP

40. GSEALD
   L-Glutamate + 2 H+ + NADPH -> L-Glutamate 1-semialdehyde + H2O + NADP+  (cytosol)

41. Glutamate-1-semialdehyde aminotransferase, EC 5.4.3.8
   L-Glutamate 1-semialdehyde -> 5-Amino-4-oxopentanoate  (cytosol)
   Genes: hemL

42. Porphobilinogen synthase, EC 4.2.1.24
   2 5-Amino-4-oxopentanoate -> 2 H2O + H+ + Porphobilinogen  (cytosol)
   Genes: hemB

43. Hydroxymethylbilane synthase, EC 2.5.1.61, 4.3.1.8
   H2O + 4 Porphobilinogen -> Hydroxymethylbilane + 4 Ammonium  (cytosol)
   Genes: hemC

44. Uroporphyrinogen-III synthase, EC 4.2.1.75
   Hydroxymethylbilane -> H2O + Uroporphyrinogen III  (cytosol)
   Genes: hemD

45. Uroporphyrinogen methyltransferase, EC 2.1.1.107
   2 S-Adenosyl-L-methionine + Uroporphyrinogen III -> 2 S-Adenosyl-L-homocysteine + Dihydrosirohydrochlorin + H+  (cytosol)
   Genes: cysG

46. Sirohydrochlorin dehydrogenase (NAD), EC 1.3.1.76
   Dihydrosirohydrochlorin + NAD+ -> H+ + NADH + Sirohydrochlorin  (cytosol)
   Genes: cysG

47. Sirohydrochlorin ferrochelatase, EC 4.99.1.4
   Fe2+ + Sirohydrochlorin -> 3 H+ + Siroheme  (cytosol)
   Genes: che1 or cysG

48. SHCHD3
   Dihydrosirohydrochlorin + NAD+ -> H+ + NADH + Sirohydrochlorin 2  (cytosol)
   Genes: cysG

49. Precorrin-2 C20-methyltransferase, EC 2.1.1.130
   S-Adenosyl-L-methionine + Dihydrosirohydrochlorin -> S-Adenosyl-L-homocysteine + H+ + Precorrin 3 A  (cytosol)
   Genes: cobIJ

50. Precorrin 3A + Oxygen <=> Precorrin 3B
   H+ + 0.5 O2 + Precorrin 3 A -> Precorrin 3B  (cytosol)
   Genes: cobG

51. Precorrin-3B C17-methyltransferase, EC 2.1.1.131
   S-Adenosyl-L-methionine + Precorrin 3B -> S-Adenosyl-L-homocysteine + 3 H+ + Precorrin 4  (cytosol)
   Genes: cobIJ

52. Precorrin-4 C11-methyltransferase, EC 2.1.1.133
   S-Adenosyl-L-methionine + Precorrin 4 -> S-Adenosyl-L-homocysteine + H+ + Precorrin 5  (cytosol)
   Genes: cobM

53. Precorrin 5 <=> Precorrin 6X, EC 2.1.1.152
   S-Adenosyl-L-methionine + H2O + Precorrin 5 -> Acetate + S-Adenosyl-L-homocysteine + H+ + Precorrin 6A  (cytosol)

54. Precorrin-6A reductase, EC 1.3.1.54
   H+ + NADPH + Precorrin 6A -> NADP+ + Precorrin 6B  (cytosol)
   Genes: cobK

55. Precorrin-6Y C5,15-methyltransferase (decarboxylating), EC 2.1.1.132
   2 S-Adenosyl-L-methionine + Precorrin 6B -> 2 S-Adenosyl-L-homocysteine + CO2 + 2 H+ + Precorrin 8  (cytosol)
   Genes: cobL

56. Precorrin-8X methylmutase, EC 5.4.99.61
   H+ + Precorrin 8 -> Hydrogenobyrinate  (cytosol)
   Genes: cobH

57. Hydrogenobyrinate  <=> Hydrogenobyrinate a,c diamide
   2 ATP + 2 L-Glutamine + H2O + Hydrogenobyrinate -> 2 ADP + 2 L-Glutamate + H+ + Hydrogenobyrinate a,c diamide + Diphosphate  (cytosol)
   Genes: cobB

58. Cobaltochelatase, EC 6.6.1.2
   ATP + Co2+ + H2O + Hydrogenobyrinate a,c diamide -> ADP + Cob(II)yrinate a,c diamide + 2 H+ + Phosphate  (cytosol)
   Genes: cobN

59. Cob(II)yrinic acid a,c-diamide reductase (fmn-dependent), EC 1.16.8.1
   2 Cob(II)yrinate a,c diamide + Reduced FMN -> 2 Cob(I)yrinate a,c diamide + FMN + 2 H+  (cytosol)

60. Cob(I)yrinic acid a,c-diamide adenosyltransferase, EC 2.5.1.17
   ATP + Cob(I)yrinate a,c diamide + H+ -> Adenosyl cobyrinate diamide + Inorganic triphosphate  (cytosol)
   Genes: cobO

61. Adenosylcobyric acid synthase (glutamine-hydrolysing), EC 6.3.5.10
   Adenosyl cobyrinate diamide + 4 ATP + 4 L-Glutamine + 4 H2O -> Adenosyl-cobyric acid + 4 ADP + 4 L-Glutamate + 4 H+ + 4 Phosphate  (cytosol)
   Genes: cobQ1

62. Adenosylcobinamide-phosphate synthase, EC 6.3.1.10
   Adenosyl-cobyric acid + 1-Aminopropan-2-ol + ATP -> Adenosyl cobinamide + ADP + H+ + Phosphate  (cytosol)
   Genes: cobD

63. Adenosylcobinamide-phosphate synthase, EC 6.3.1.10
   Adenosyl-cobyric acid + D-1-Aminopropan-2-ol O-phosphate + ATP -> Adenosyl cobinamide phosphate + ADP + H+ + Phosphate  (cytosol)
   Genes: cobU or cobD

64. MNXR85327, EC 3.5.1.90
   Adenosyl-cobyric acid + 1-Aminopropan-2-ol -> Adenosyl cobinamide + H2O  (cytosol)
   Genes: cobC

65. Uroporphyrinogen decarboxylase (uroporphyrinogen III), EC 4.1.1.37
   4 H+ + Uroporphyrinogen III -> 4 CO2 + Coproporphyrinogen III  (cytosol)
   Genes: hemE

66. Coproporphyrinogen oxidase (O2 required), EC 1.3.3.3
   Coproporphyrinogen III + 2 H+ + O2 -> 2 CO2 + 2 H2O + Protoporphyrinogen IX  (cytosol)
   Genes: hemN

67. Protoporphyrinogen oxidase (aerobic), EC 1.3.3.4
   1.5 O2 + Protoporphyrinogen IX -> 3 H2O + Protoporphyrin  (cytosol)
   Genes: hemY

68. Ferrochelatase, EC 4.99.1.1
   Fe2+ + Protoporphyrin -> 2 H+ + Protoheme  (cytosol)
   Genes: hemZ

69. Heme O synthase, EC 2.5.1.-
   Farnesyl diphosphate + H2O + Protoheme -> Heme O + Diphosphate  (cytosol)
   Genes: Rv1451

70. Heme A synthase, EC 1.3
   H2O + Heme O -> 4 H+ + Heme A C49H55FeN4O6  (cytosol)
   Genes: qcrC and qcrA and qcrB and Rv1456c and fixA and fixB and ctaC and ctaD and ctaE and cydA and cydB

71. FCLT2
   Iron(II) mycobactin T + Protoporphyrin -> 2 H+ + Mycobactin T + Protoheme  (cytosol)
   Genes: hemZ

72. Mg-protoporphyrin IX magnesium-lyase, EC 6.6.1.1
   ATP + H2O + Magnesium + Protoporphyrin <-> ADP + 3 H+ + Magnesium protoporphyrin + Phosphate  (cytosol)
   Genes: Rv2850c or Rv0958

73. Oxygen Independent coproporphyrinogen-III oxidase, EC 1.3.98.3, 1.3.99.22
   2 S-Adenosyl-L-methionine + Coproporphyrinogen III -> 2 CO2 + 2 5'-Deoxyadenosine + 2 L-Methionine + Protoporphyrinogen IX  (cytosol)
   Genes: hemN

74. Pyridoxal-5-phosphate synthase
   Glyceraldehyde 3-phosphate + L-Glutamine + Alpha-D-Ribose 5-phosphate -> L-Glutamate + 3 H2O + H+ + Phosphate + Pyridoxal 5'-phosphate  (cytosol)
   Genes: snoP and snzP

75. PDBL_3
   Dihydroxyacetone phosphate + L-Glutamine + D-Ribulose 5-phosphate -> L-Glutamate + 3 H2O + H+ + Phosphate + Pyridoxal 5'-phosphate  (cytosol)
   Genes: snoP and snzP

76. PDBL_4
   Dihydroxyacetone phosphate + L-Glutamine + Alpha-D-Ribose 5-phosphate -> L-Glutamate + 3 H2O + H+ + Phosphate + Pyridoxal 5'-phosphate  (cytosol)
   Genes: snoP and snzP

77. 2-phospho-L-lactate synthase
   GTP + L-Lactate -> 2-phospho-L-lactate + GDP + H+  (cytosol)

78. LPPG synthetase, EC 2.7.7.68
   2-phospho-L-lactate + GTP + H+ -> Lactyl-(2)-diphospho-(5')-guanosine + Diphosphate  (cytosol)

79. Cyclic pyranopterin monophosphate synthase, EC 4.1.99.18
   GTP + H2O -> Cyclic pyranopterin monophosphate + Diphosphate  (cytosol)
   Genes: (moaA1 or moaA2) and moeB2 and moaC1

80. MNXR85919
   Cyclic pyranopterin monophosphate + H+ + 2 MoaD Protein with thiocarboxylate -> 2 MoaD Protein with carboxylate + Molybdopterin  (cytosol)
   Genes: (moaE1 or moaE2) and Rv3322c

81. MNXR88174
   ATP + Hydrogen sulfide + MoaD Protein with carboxylate -> AMP + H+ + MoaD Protein with thiocarboxylate + Diphosphate  (cytosol)
   Genes: moeB1 and iscS

82. Molybdopterin adenylyltransferase, EC 2.7.7.75
   ATP + H+ + Molybdopterin -> Adenylated molybdopterin + Diphosphate  (cytosol)
   Genes: mog

83. MNXR79418
   Molybdate + Adenylated molybdopterin -> AMP + H2O + Molybdenum cofactor  (cytosol)
   Genes: moeA1 or moeA2

84. ISCS
   L-Cysteine + Fe2+ <-> L-Alanine + Oxidized ferredoxin  (cytosol)
   Genes: iscS or csd

85. 8-amino-7-oxononanoate synthase, EC 2.3.1.47
   L-Alanine + H+ + Pimeloyl-CoA <-> 8-Amino-7-oxononanoate + CO2 + CoA  (cytosol)
   Genes: bioF1 and bioF2

86. Adenosylmethionine-8-amino-7-oxononanoate transaminase, EC 2.6.1.62
   8-Amino-7-oxononanoate + S-Adenosyl-L-methionine <-> S-Adenosyl-4-methylthio-2-oxobutanoate + 7,8-Diaminononanoate  (cytosol)
   Genes: bioA

87. Dethiobiotin synthase, EC 6.3.3.3
   ATP + CO2 + 7,8-Diaminononanoate <-> ADP + Dethiobiotin + 3 H+ + Phosphate  (cytosol)
   Genes: bioD

88. Biotin synthase (ala-L producing)
   L-Cysteine + Dethiobiotin <-> L-Alanine + Biotin + 2 H+  (cytosol)
   Genes: bioB

89. Biotin acetyl CoA carboxylase ligase, EC 6.3.4.10, 6.2.1.11, 6.3.4.15, 6.3.4.11, 6.3.4.9
   ATP + Biotin + H+ -> Biotinyl 5 AMP + Diphosphate  (cytosol)
   Genes: birA

90. Biotin synthase, EC 2.8.1.6
   Dethiobiotin + 2 Sulfur <-> Biotin + Hydrogen sulfide  (cytosol)
   Genes: bioB

91. DTBTST
   2 S-Adenosyl-L-methionine + Dethiobiotin + Sulfur -> Biotin + 2 5'-Deoxyadenosine + 2 L-Methionine  (cytosol)
   Genes: bioB

92. Thiamin phosphatase, EC 3.1.3.2
   H2O + Thiamin monophosphate -> Phosphate + Thiamin  (cytosol)

93. NADH:cob(III)alamine oxidoreductase, EC 1.16.1.3
   2 Aquacob(III)alamin + H+ + NADH <-> 2 Cob II alamin + 2 H2O + NAD+  (cytosol)

94. MNXR84736
   2 Cob II alamin + NADH <-> 2 Cob(I)alamin + H+ + NAD+  (cytosol)

95. Heme transport
   Protoheme [extracellular space] -> Protoheme [cytosol]
   Genes: (mmpL11 or mmpL3) and Rv0203

96. R01195
   Reduced ferredoxin + H+ + NADP+ -> Oxidized ferredoxin + NADPH  (cytosol)
   Genes: fprA or fprB

97. 2-succinyl-5-enolpyruvyl-6-hydroxy-3-cyclohexene-1-carboxylate synthase, EC 2.2.1.9
   2-Oxoglutarate + H+ + Isochorismate <-> 2-succinyl-5-enolpyruvyl-6-hydroxy-3-cyclohexene-1-carboxylate + CO2  (cytosol)
   Genes: menD

98. 2-succinyl-6-hydroxy-2,4-cyclohexadiene 1-carboxylate synthase, EC 4.2.99.20
   2-succinyl-5-enolpyruvyl-6-hydroxy-3-cyclohexene-1-carboxylate <-> 2-Succinyl-6-hydroxy-2,4-cyclohexadiene-1-carboxylate + Pyruvate  (cytosol)
   Genes: menD

99. O-succinylbenzoate-CoA synthase, EC 4.2.1.113
   2-Succinyl-6-hydroxy-2,4-cyclohexadiene-1-carboxylate -> H2O + O-Succinylbenzoate  (cytosol)

100. O-succinylbenzoate-CoA ligase, EC 6.2.1.26
   ATP + CoA + O-Succinylbenzoate -> AMP + Diphosphate + O-Succinylbenzoyl-CoA  (cytosol)
   Genes: menE and menC

101. Naphthoate synthase, EC 4.1.3.36
   O-Succinylbenzoyl-CoA -> CoA + 1,4-Dihydroxy-2-naphthoate  (cytosol)
   Genes: menB

102. 1,4-dihydroxy-2-naphthoate octaprenyltransferase
   1,4-Dihydroxy-2-naphthoate + All-trans-Octaprenyl diphosphate -> 2-Demethylmenaquinone 8 + CO2 + H+ + Diphosphate  (cytosol)
   Genes: menA

103. S-adenosylmethione:2-demthylmenaquinone methyltransferase (menaquinone 8)
   2-Demethylmenaquinone 8 + S-Adenosyl-L-methionine + H+ -> S-Adenosyl-L-homocysteine + Menaquinol 8  (cytosol)

104. Nitrate reductase (Menaquinol-8)
   2 H+ [cytosol] + Menaquinol 8 [cytosol] + Nitrate [cytosol] -> H2O [cytosol] + 2 H+ [extracellular space] + Menaquinone 8 [cytosol] + Nitrite [cytosol]
   Genes: narG and narH and narJ and narI and narX

105. L-2-amino-3-oxobutanoate decarboxylation (spontaneous), EC 1.1.1.381
   L-2-Amino-3-oxobutanoate + H+ -> Aminoacetone + CO2  (cytosol)

106. Aminopropanol dehydrogenase reversible, EC 2.3.1.37, 1.1.1.75
   Aminoacetone + H+ + NADH -> 1-Aminopropan-2-ol + NAD+  (cytosol)

107. MNXR18583
   Reduced FMN + H+ + NADH + O2 <-> Barbiturate + 5,6-Dimethylbenzimidazole + D-Erythrose 4-phosphate + H2O + NAD+  (cytosol)

Subsystem: Cofactor and Prosthetic Group Biosynthesis